MIR320B1 (Homo sapiens): relations recorded in Comparative Toxicogenomics Database

MIR320B1 is affected by Arsenic [PMID 25304211]; benzo[a]pyrene [PMID 27901495].